SBML model, repository ICB-DCM/solverstudy: schoeberl1

Organism: Homo sapiens

Compartments: extracellular volume (size 1) GO:0005615; cytoplasm (size 1) GO:0005737; endosomal volume (size 4.3e-06) GO:0005768

Species
- t_EGF_EGFR*: symbol EGF_EGFR_act; in cytoplasm; initial 0; fixed
- t_ERK_PP: symbol ERK_PP; in cytoplasm; initial 0; fixed
- t_MEK_PP: symbol MEK_PP; in cytoplasm; initial 0; fixed
- t_Raf*: symbol Raf_act; in cytoplasm; initial 0; fixed
- t_Ras_GTP: symbol Ras_GTP; in cytoplasm; initial 0; fixed
- t_SHC_P_t: symbol SHC_P_t; in cytoplasm; initial 0; fixed
- EGF: symbol x1; in extracellular volume; initial 4962; fixed. 4962 molecules correspond roughly to 50 ng/ml, concentration used throughout the article (MW~6045 Da, vol=1e-12l)
- EGF-EGFRi: symbol x10; in cytoplasm; initial 0; UniProt P00533 EGFR; UniProt P01133 EGF
- EGF-EGFRi^2: symbol x11; in cytoplasm; initial 0
- Prot: symbol x12; in cytoplasm; initial 81000
- EGFideg: symbol x13; in endosomal volume; initial 0
- GAP: symbol x14; in cytoplasm; initial 12000; OMIM:139150; UniProt P20936 RASA1; InterPro IPR001936
- EGF-EGFR*^2-GAP: symbol x15; in endosomal volume; initial 0
- EGFi: symbol x16; in cytoplasm; initial 0
- EGF-EGFRi*^2-GAP: symbol x17; in cytoplasm; initial 0
- EGF-EGFRi*^2-GAP-Grb2: symbol x18; in cytoplasm; initial 0
- EGF-EGFRi*^2-GAP-Grb2-Sos: symbol x19; in cytoplasm; initial 0
- EGFR: symbol x2; in extracellular volume; initial 50000
- EGF-EGFRi*^2-GAP-Grb2-Sos-Ras-GDP: symbol x20; in cytoplasm; initial 0
- EGF-EGFRi*^2-GAP-Grb2-Sos-Ras-GTP: symbol x21; in cytoplasm; initial 0
- Grb2: symbol x22; in cytoplasm; initial 11000; OMIM:108355; UniProt P62993 GRB2
- EGF-EGFR*^2-GAP-Grb2: symbol x23; in cytoplasm; initial 0
- Sos: symbol x24; in cytoplasm; initial 26300; OMIM:182530; UniProt Q07889 SOS1
- EGF-EGFR*^2-GAP-Grb2-Sos: symbol x25; in cytoplasm; initial 0
- Ras-GDP: symbol x26; in cytoplasm; initial 72000; UniProt P01112 HRAS; CHEBI:17552
- EGF-EGFR*^2-GAP-Grb2-Sos-Ras-GDP: symbol x27; in cytoplasm; initial 0
- Ras-GTP: symbol x28; in cytoplasm; initial 0; UniProt P01112 HRAS; CHEBI:15996
- EGF-EGFR*^2-GAP-Grb2-Sos-Ras-GTP: symbol x29; in cytoplasm; initial 0
- EGF-EGFR: symbol x3; in cytoplasm; initial 0; UniProt P00533 EGFR; UniProt P01133 EGF; Reactome REACT_9893
- Grb2-Sos: symbol x30; in cytoplasm; initial 40000
- Shc: symbol x31; in cytoplasm; initial 101000; OMIM:605217; UniProt P98077 SHC2
- EGF-EGFR*^2-GAP-Shc: symbol x32; in cytoplasm; initial 0
- EGF-EGFR*^2-GAP-Shc*: symbol x33; in cytoplasm; initial 0
- EGF-EGFR*^2-GAP-Shc*-Grb2: symbol x34; in cytoplasm; initial 0
- EGF-EGFR*^2-GAP-Shc*-Grb2-Sos: symbol x35; in cytoplasm; initial 0
- EGF-EGFR*^2-GAP-Shc*-Grb2-Sos-Ras-GDP: symbol x36; in cytoplasm; initial 0
- EGF-EGFR*^2-GAP-Shc*-Grb2-Sos-Ras-GTP: symbol x37; in cytoplasm; initial 0
- Shc*-Grb2-Sos: symbol x38; in cytoplasm; initial 0
- Shc*-Grb2: symbol x39; in cytoplasm; initial 0
- EGF-EGFR^2: symbol x4; in cytoplasm; initial 0; UniProt P00533 EGFR; UniProt P01133 EGF; Reactome REACT_9820
- Shc*: symbol x40; in cytoplasm; initial 0
- Raf: symbol x41; in cytoplasm; initial 40000; OMIM:164760; UniProt P04049 RAF1
- Raf-Ras-GTP: symbol x42; in cytoplasm; initial 0
- Ras-GTP*: symbol x43; in cytoplasm; initial 0
- Phosphotase1: symbol x44; in cytoplasm; initial 40000
- Raf*: symbol x45; in cytoplasm; initial 0
- Raf*-P'ase: symbol x46; in cytoplasm; initial 0
- MEK: symbol x47; in cytoplasm; initial 2.2e+07; OMIM:176872; UniProt A4QPA9; UniProt Q02750 MAP2K1
- MEK-Raf*: symbol x48; in cytoplasm; initial 0
- MEK-P: symbol x49; in cytoplasm; initial 0; OMIM:176872; KEGG C00562; UniProt A4QPA9; UniProt Q02750 MAP2K1
- EGF-EGFR*^2: symbol x5; in cytoplasm; initial 0; UniProt P01133 EGF; UniProt P00533 EGFR; KEGG C00562
- MEK-P-Raf*: symbol x50; in cytoplasm; initial 0
- MEK-PP: symbol x51; in cytoplasm; initial 0
- MEK-PP-P'ase2: symbol x52; in cytoplasm; initial 0
- Phosphatase2: symbol x53; in cytoplasm; initial 40000
- MEK-P-P'ase2: symbol x54; in cytoplasm; initial 0
- ERK: symbol x55; in cytoplasm; initial 2.1e+07; OMIM:176948; UniProt P28482 MAPK1
- ERK-MEK-PP: symbol x56; in cytoplasm; initial 0
- ERK-P: symbol x57; in cytoplasm; initial 0
- ERK-P-MEK-PP: symbol x58; in cytoplasm; initial 0
- ERK-PP: symbol x59; in cytoplasm; initial 0
- EGFRi: symbol x6; in cytoplasm; initial 0; UniProt P00533 EGFR
- Phosphotase3: symbol x60; in cytoplasm; initial 1e+07
- ERK-PP-P'ase3: symbol x61; in cytoplasm; initial 0
- ERK-P-P'ase3: symbol x62; in cytoplasm; initial 0
- EGF-EGFRi*^2-GAP-Shc: symbol x63; in cytoplasm; initial 0
- EGF-EGFRi*^2-GAP-Shc*: symbol x64; in cytoplasm; initial 0
- EGF-EGFRi*^2-GAP-Shc*-Grb2: symbol x65; in cytoplasm; initial 0
- EGF-EGFRi*^2-GAP-Shc*-Grb2-Sos: symbol x66; in cytoplasm; initial 0
- EGF-EGFRi*^2-GAP-Shc*-Grb2-Sos-Ras-GDP: symbol x67; in cytoplasm; initial 0
- EGF-EGFRi*^2-GAP-Shc*-Grb2-Sos-Ras-GTP: symbol x68; in cytoplasm; initial 0
- Rasi-GTP: symbol x69; in cytoplasm; initial 0
- EGF-EGFR*^2-GAP-Grb2-Prot: symbol x7; in cytoplasm; initial 0; GO:0030119; UniProt P01133 EGF; UniProt P00533 EGFR; UniProt P62993 GRB2; UniProt P20936 RASA1
- Rafi-Rasi-GTP: symbol x70; in cytoplasm; initial 0
- Rasi-GTP*: symbol x71; in cytoplasm; initial 0
- Rafi*: symbol x72; in cytoplasm; initial 0
- Rafi*-P'ase: symbol x73; in cytoplasm; initial 0
- MEKi-Rafi*: symbol x74; in cytoplasm; initial 0
- MEKi-P: symbol x75; in cytoplasm; initial 0
- MEKi-P-Rafi*: symbol x76; in cytoplasm; initial 0
- MEKi-PP: symbol x77; in cytoplasm; initial 0
- MEKi-PP-P'ase2i: symbol x78; in cytoplasm; initial 0
- MEKi-P-P'ase2i: symbol x79; in cytoplasm; initial 0
- EGF-EGFRi*^2: symbol x8; in cytoplasm; initial 0; UniProt P01133 EGF; UniProt P00533 EGFR
- ERKi-MEKi-PP: symbol x80; in cytoplasm; initial 0
- ERKi-P: symbol x81; in cytoplasm; initial 0
- ERKi-P-MEKi-PP: symbol x82; in cytoplasm; initial 0
- ERKi-PP: symbol x83; in cytoplasm; initial 0
- ERKi-PP-P'ase3i: symbol x84; in cytoplasm; initial 0
- ERKi-P-P'ase3i: symbol x85; in cytoplasm; initial 0
- EGFRideg: symbol x86; in cytoplasm; initial 0
- EGF-EGFRi*^2deg: symbol x87; in cytoplasm; initial 0
- EGF-EGFR*^2-GAP-Grb2-Sos-Prot: symbol x88; in cytoplasm; initial 0
- EGF-EGFR*^2-GAP-Grb2-Sos-Ras-GDP-Prot: symbol x89; in cytoplasm; initial 0
- Proti: symbol x9; in cytoplasm; initial 0; GO:0030119
- EGF-EGFR*^2-GAP-Grb2-Sos-Ras-GTP-Prot: symbol x90; in cytoplasm; initial 0
- EGF-EGFR*^2-GAP-Shc*-Grb2-Prot: symbol x91; in cytoplasm; initial 0
- EGF-EGFR*^2-GAP-Shc*-Grb2-Sos-Prot: symbol x92; in cytoplasm; initial 0
- EGF-EGFR*^2-GAP-Shc*-Grb2-Sos-Ras-GDP-Prot: symbol x93; in cytoplasm; initial 0
- EGF-EGFR*^2-GAP-Shc*-Grb2-Sos-Ras-GTP-Prot: symbol x94; in cytoplasm; initial 0

Reactions
1. v1: EGFR + EGF <=> EGF-EGFR
   rate = k1 * x1 * x1mult * x2 - kr1 * x3
   Reactome REACT_9481, GO:0048408, GO:0005154
2. v10: EGFi + EGFRi <=> EGF-EGFRi
   rate = k10 * x6 * x16 - kr10 * x10
   GO:0031623
3. v100: ERKi-P + Phosphotase3 <=> ERKi-P-P'ase3i
   rate = k58 * x60 * x81 - kr58 * x85
   OMIM:164760
4. v101: ERKi-P-P'ase3i <=> Phosphotase3 + ERK
   rate = k59 * x85
   OMIM:164760
5. v102: EGF-EGFR*^2-GAP <=> EGF-EGFRi*^2-GAP
   rate = k6 * x15 - kr6 * x17
6. v103: EGF-EGFR*^2-GAP-Shc <=> EGF-EGFRi*^2-GAP-Shc
   rate = k6 * x32 - kr6 * x63
7. v104: EGF-EGFR*^2-GAP-Shc* <=> EGF-EGFRi*^2-GAP-Shc*
   rate = k6 * x33 - kr6 * x64
8. v105: EGF-EGFR*^2-GAP-Grb2-Sos <=> EGF-EGFRi*^2-GAP-Grb2-Sos
   rate = k6 * x25 - kr6 * x19
9. v106: Prot + EGF-EGFR*^2-GAP-Grb2-Sos <=> EGF-EGFR*^2-GAP-Grb2-Sos-Prot
   rate = k4 * x25 * x12 - kr4 * x88
10. v107: EGF-EGFR*^2-GAP-Grb2-Sos-Prot <=> EGF-EGFRi*^2-GAP-Grb2-Sos + Proti
   rate = k5 * x88
11. v108: EGF-EGFR*^2-GAP-Grb2-Sos-Ras-GDP <=> EGF-EGFRi*^2-GAP-Grb2-Sos-Ras-GDP
   rate = k6 * x27 - kr6 * x20
12. v109: Prot + EGF-EGFR*^2-GAP-Grb2-Sos-Ras-GDP <=> EGF-EGFR*^2-GAP-Grb2-Sos-Ras-GDP-Prot
   rate = k4 * x27 * x12 - kr4 * x89
13. v11: 2 EGF-EGFRi <=> EGF-EGFRi^2
   rate = k2 * x10 * x10 - kr2 * x11
14. v110: EGF-EGFR*^2-GAP-Grb2-Sos-Ras-GDP-Prot <=> EGF-EGFRi*^2-GAP-Grb2-Sos-Ras-GDP + Proti
   rate = k5 * x89
15. v111: EGF-EGFR*^2-GAP-Grb2-Sos-Ras-GTP <=> EGF-EGFRi*^2-GAP-Grb2-Sos-Ras-GTP
   rate = k6 * x29 - kr6 * x21
16. v112: Prot + EGF-EGFR*^2-GAP-Grb2-Sos-Ras-GTP <=> EGF-EGFR*^2-GAP-Grb2-Sos-Ras-GTP-Prot
   rate = k4 * x29 * x12 - kr4 * x90
17. v113: EGF-EGFR*^2-GAP-Grb2-Sos-Ras-GTP-Prot <=> EGF-EGFRi*^2-GAP-Grb2-Sos-Ras-GTP + Proti
   rate = k5 * x90
18. v114: EGF-EGFR*^2-GAP-Shc*-Grb2 <=> EGF-EGFRi*^2-GAP-Shc*-Grb2
   rate = k6 * x34 - kr6 * x65
19. v115: Prot + EGF-EGFR*^2-GAP-Shc*-Grb2 <=> EGF-EGFR*^2-GAP-Shc*-Grb2-Prot
   rate = k4 * x34 * x12 - kr4 * x91
20. v116: EGF-EGFR*^2-GAP-Shc*-Grb2-Prot <=> EGF-EGFRi*^2-GAP-Shc*-Grb2 + Proti
   rate = k5 * x91
21. v117: EGF-EGFR*^2-GAP-Shc*-Grb2-Sos <=> EGF-EGFRi*^2-GAP-Shc*-Grb2-Sos
   rate = k6 * x35 - kr6 * x66
22. v118: Prot + EGF-EGFR*^2-GAP-Shc*-Grb2-Sos <=> EGF-EGFR*^2-GAP-Shc*-Grb2-Sos-Prot
   rate = k4 * x35 * x12 - kr4 * x92
23. v119: EGF-EGFR*^2-GAP-Shc*-Grb2-Sos-Prot <=> EGF-EGFRi*^2-GAP-Shc*-Grb2-Sos + Proti
   rate = k5 * x92
24. v12: EGF-EGFRi^2 <=> EGF-EGFRi*^2
   rate = k3 * x11 - kr3 * x8
25. v120: EGF-EGFR*^2-GAP-Shc*-Grb2-Sos-Ras-GDP <=> EGF-EGFRi*^2-GAP-Shc*-Grb2-Sos-Ras-GDP
   rate = k6 * x36 - kr6 * x67
26. v121: Prot + EGF-EGFR*^2-GAP-Shc*-Grb2-Sos-Ras-GDP <=> EGF-EGFR*^2-GAP-Shc*-Grb2-Sos-Ras-GDP-Prot
   rate = k4 * x36 * x12 - kr4 * x93
27. v122: EGF-EGFR*^2-GAP-Shc*-Grb2-Sos-Ras-GDP-Prot <=> EGF-EGFRi*^2-GAP-Shc*-Grb2-Sos-Ras-GDP + Proti
   rate = k5 * x93
28. v123: EGF-EGFR*^2-GAP-Shc*-Grb2-Sos-Ras-GTP <=> EGF-EGFRi*^2-GAP-Shc*-Grb2-Sos-Ras-GTP
   rate = k6 * x37 - kr6 * x68
29. v124: Prot + EGF-EGFR*^2-GAP-Shc*-Grb2-Sos-Ras-GTP <=> EGF-EGFR*^2-GAP-Shc*-Grb2-Sos-Ras-GTP-Prot
   rate = k4 * x37 * x12 - kr4 * x94
30. v125: EGF-EGFR*^2-GAP-Shc*-Grb2-Sos-Ras-GTP-Prot <=> Proti + EGF-EGFRi*^2-GAP-Shc*-Grb2-Sos-Ras-GTP
   rate = k5 * x94
31. v13: (nothing) => EGFR
   rate = k13
32. v14: GAP + EGF-EGFRi*^2 <=> EGF-EGFRi*^2-GAP
   rate = k14 * x8 * x14 - kr14 * x17
33. v15: Proti => Prot
   rate = k15 * x9
34. v16: EGF-EGFR*^2-GAP + Grb2 <=> EGF-EGFR*^2-GAP-Grb2
   rate = k16 * x22 * x15 - kr16 * x23
35. v17: EGF-EGFR*^2-GAP-Grb2 + Sos <=> EGF-EGFR*^2-GAP-Grb2-Sos
   rate = k17 * x24 * x23 - kr17 * x25
36. v18: EGF-EGFR*^2-GAP-Grb2-Sos + Ras-GDP <=> EGF-EGFR*^2-GAP-Grb2-Sos-Ras-GDP
   rate = k18 * x26 * x25 - kr18 * x27
37. v19: EGF-EGFR*^2-GAP-Grb2-Sos-Ras-GDP <=> EGF-EGFR*^2-GAP-Grb2-Sos + Ras-GTP
   rate = k19 * x27 - kr19 * x28 * x25
38. v2: 2 EGF-EGFR <=> EGF-EGFR^2
   rate = k2 * x3 * x3 - kr2 * x4
   Reactome REACT_9397, GO:0046983, GO:0007171
39. v20: Ras-GTP* + EGF-EGFR*^2-GAP-Grb2-Sos <=> EGF-EGFR*^2-GAP-Grb2-Sos-Ras-GTP
   rate = k20 * x25 * x43 - kr20 * x29
40. v21: EGF-EGFR*^2-GAP-Grb2-Sos-Ras-GTP <=> Ras-GDP + EGF-EGFR*^2-GAP-Grb2-Sos
   rate = k21 * x29 - kr21 * x25 * x26
41. v22: EGF-EGFR*^2-GAP + Shc <=> EGF-EGFR*^2-GAP-Shc
   rate = k22 * x31 * x15 - kr22 * x32
42. v23: EGF-EGFR*^2-GAP-Shc <=> EGF-EGFR*^2-GAP-Shc*
   rate = k23 * x32 - kr23 * x33
43. v24: EGF-EGFR*^2-GAP-Shc* + Grb2 <=> EGF-EGFR*^2-GAP-Shc*-Grb2
   rate = k24 * x22 * x33 - kr24 * x34
44. v25: EGF-EGFR*^2-GAP-Shc*-Grb2 + Sos <=> EGF-EGFR*^2-GAP-Shc*-Grb2-Sos
   rate = k25 * x24 * x34 - kr25 * x35
45. v26: EGF-EGFR*^2-GAP-Shc*-Grb2-Sos + Ras-GDP <=> EGF-EGFR*^2-GAP-Shc*-Grb2-Sos-Ras-GDP
   rate = k18 * x26 * x35 - kr18 * x36
46. v27: EGF-EGFR*^2-GAP-Shc*-Grb2-Sos-Ras-GDP <=> Ras-GTP + EGF-EGFR*^2-GAP-Shc*-Grb2-Sos
   rate = k19 * x36 - kr19 * x35 * x28
47. v28: Raf + Ras-GTP <=> Raf-Ras-GTP
   rate = k28 * x28 * x41 - kr28 * x42
48. v29: Raf-Ras-GTP <=> Raf* + Ras-GTP*
   rate = k29 * x42 - kr29 * x43 * x45
49. v3: EGF-EGFR^2 <=> EGF-EGFR*^2
   rate = k3 * x4 - kr3 * x5
   Reactome REACT_9388, GO:0004713, GO:0046777, GO:0007171
50. v30: Ras-GTP* + EGF-EGFR*^2-GAP-Shc*-Grb2-Sos <=> EGF-EGFR*^2-GAP-Shc*-Grb2-Sos-Ras-GTP
   rate = k20 * x35 * x43 - kr20 * x37
51. v31: EGF-EGFR*^2-GAP-Shc*-Grb2-Sos-Ras-GTP <=> Ras-GDP + EGF-EGFR*^2-GAP-Shc*-Grb2-Sos
   rate = k21 * x37 - kr21 * x35 * x26
52. v32: EGF-EGFR*^2-GAP-Shc*-Grb2-Sos <=> Shc*-Grb2-Sos + EGF-EGFR*^2-GAP
   rate = k32 * x35 - kr32 * x15 * x38
53. v33: Shc*-Grb2-Sos <=> Grb2-Sos + Shc*
   rate = k33 * x38 - kr33 * x40 * x30
54. v34: EGF-EGFR*^2-GAP-Grb2-Sos <=> Grb2-Sos + EGF-EGFR*^2-GAP
   rate = k34 * x25 - kr34 * x15 * x30
55. v35: Grb2-Sos <=> Grb2 + Sos
   rate = k35 * x30 - kr35 * x24 * x22
56. v36: Shc* => Shc
   rate = Vm36 * x40 / (Km36 + x40)
57. v37: EGF-EGFR*^2-GAP-Shc* <=> Shc* + EGF-EGFR*^2-GAP
   rate = k37 * x33 - kr37 * x15 * x40
58. v38: Shc* + Grb2 <=> Shc*-Grb2
   rate = k24 * x22 * x40 - kr24 * x39
59. v39: EGF-EGFR*^2-GAP-Shc*-Grb2 <=> Shc*-Grb2 + EGF-EGFR*^2-GAP
   rate = k37 * x34 - kr37 * x15 * x39
60. v4: Prot + EGF-EGFR*^2-GAP-Grb2 <=> EGF-EGFR*^2-GAP-Grb2-Prot
   rate = k4 * x23 * x12 - kr4 * x7
61. v40: Shc*-Grb2 + Sos <=> Shc*-Grb2-Sos
   rate = k40 * x24 * x39 - kr40 * x38
62. v41: EGF-EGFR*^2-GAP-Shc* + Grb2-Sos <=> EGF-EGFR*^2-GAP-Shc*-Grb2-Sos
   rate = k41 * x30 * x33 - kr41 * x35
63. v42: Raf* + Phosphotase1 <=> Raf*-P'ase
   rate = k42 * x44 * x45 - kr42 * x46
64. v43: Raf*-P'ase <=> Phosphotase1 + Raf
   rate = k43 * x46
65. v44: Raf* + MEK <=> MEK-Raf*
   rate = k44 * x47 * x45 - kr44 * x48
66. v45: MEK-Raf* <=> Raf* + MEK-P
   rate = k45 * x48
67. v46: Raf* + MEK-P <=> MEK-P-Raf*
   rate = k44 * x49 * x45 - kr44 * x50
68. v47: MEK-P-Raf* <=> Raf* + MEK-PP
   rate = k47 * x50
69. v48: Phosphatase2 + MEK-PP <=> MEK-PP-P'ase2
   rate = k48 * x51 * x53 - kr48 * x52
70. v49: MEK-PP-P'ase2 <=> Phosphatase2 + MEK-P
   rate = k49 * x52
71. v5: EGF-EGFR*^2-GAP-Grb2-Prot <=> Proti + EGF-EGFRi*^2-GAP-Grb2
   rate = k5 * x7
72. v50: MEK-P + Phosphatase2 <=> MEK-P-P'ase2
   rate = k50 * x53 * x49 - kr50 * x54
73. v51: MEK-P-P'ase2 <=> Phosphatase2 + MEK
   rate = k49 * x54
74. v52: MEK-PP + ERK <=> ERK-MEK-PP
   rate = k52 * x55 * x51 - kr52 * x56
75. v53: ERK-MEK-PP <=> ERK-P + MEK-PP
   rate = k53 * x56
76. v54: ERK-P + MEK-PP <=> ERK-P-MEK-PP
   rate = k52 * x51 * x57 - kr52 * x58
77. v55: ERK-P-MEK-PP <=> MEK-PP + ERK-PP
   rate = k55 * x58
78. v56: Phosphotase3 + ERK-PP <=> ERK-PP-P'ase3
   rate = k56 * x59 * x60 - kr56 * x61
79. v57: ERK-PP-P'ase3 <=> Phosphotase3 + ERK-P
   rate = k57 * x61
80. v58: ERK-P + Phosphotase3 <=> ERK-P-P'ase3
   rate = k58 * x60 * x57 - kr58 * x62
81. v59: ERK-P-P'ase3 <=> Phosphotase3 + ERK
   rate = k59 * x62
82. v6: EGFR <=> EGFRi
   rate = k6 * x2 - kr6 * x6
   GO:0031623
83. v60: EGFRi => EGFRideg
   rate = k60 * x6
84. v61: EGFi => EGFideg
   rate = k61 * x16
85. v62: EGF-EGFRi*^2 => EGF-EGFRi*^2deg
   rate = k60 * x8
86. v63: Grb2 + EGF-EGFRi*^2-GAP <=> EGF-EGFRi*^2-GAP-Grb2
   rate = k16 * x17 * x22 - kr16 * x18
87. v64: EGF-EGFRi*^2-GAP-Grb2 + Sos <=> EGF-EGFRi*^2-GAP-Grb2-Sos
   rate = k17 * x24 * x18 - kr17 * x19
88. v65: EGF-EGFRi*^2-GAP-Grb2-Sos + Ras-GDP <=> EGF-EGFRi*^2-GAP-Grb2-Sos-Ras-GDP
   rate = k18 * x26 * x19 - kr18 * x20
89. v66: EGF-EGFRi*^2-GAP-Grb2-Sos-Ras-GDP <=> EGF-EGFRi*^2-GAP-Grb2-Sos + Rasi-GTP
   rate = k19 * x20 - kr19 * x69 * x19
90. v67: EGF-EGFRi*^2-GAP-Grb2-Sos + Rasi-GTP* <=> EGF-EGFRi*^2-GAP-Grb2-Sos-Ras-GTP
   rate = k20 * x71 * x19 - kr20 * x21
91. v68: EGF-EGFRi*^2-GAP-Grb2-Sos-Ras-GTP <=> Ras-GDP + EGF-EGFRi*^2-GAP-Grb2-Sos
   rate = k21 * x21 - kr21 * x19 * x26
92. v69: EGF-EGFRi*^2-GAP + Shc <=> EGF-EGFRi*^2-GAP-Shc
   rate = k22 * x31 * x17 - kr22 * x63
93. v7: EGF-EGFR*^2 => EGF-EGFRi*^2
   rate = k7 * x5
   GO:0031623
94. v70: EGF-EGFRi*^2-GAP-Shc <=> EGF-EGFRi*^2-GAP-Shc*
   rate = k23 * x63 - kr23 * x64
95. v71: EGF-EGFRi*^2-GAP-Shc* + Grb2 <=> EGF-EGFRi*^2-GAP-Shc*-Grb2
   rate = k24 * x22 * x64 - kr24 * x65
96. v72: EGF-EGFRi*^2-GAP-Shc*-Grb2 + Sos <=> EGF-EGFRi*^2-GAP-Shc*-Grb2-Sos
   rate = k25 * x24 * x65 - kr25 * x66
97. v73: EGF-EGFRi*^2-GAP-Shc*-Grb2-Sos + Ras-GDP <=> EGF-EGFRi*^2-GAP-Shc*-Grb2-Sos-Ras-GDP
   rate = k18 * x26 * x66 - kr18 * x67
98. v74: EGF-EGFRi*^2-GAP-Shc*-Grb2-Sos-Ras-GDP <=> Rasi-GTP + EGF-EGFRi*^2-GAP-Shc*-Grb2-Sos
   rate = k19 * x67 - kr19 * x66 * x69
99. v75: Raf + Rasi-GTP <=> Rafi-Rasi-GTP
   rate = k28 * x69 * x41 - kr28 * x70
100. v76: Rafi-Rasi-GTP <=> Rafi* + Rasi-GTP*
   rate = k29 * x70 - kr29 * x71 * x72
101. v77: EGF-EGFRi*^2-GAP-Shc*-Grb2-Sos + Rasi-GTP* <=> EGF-EGFRi*^2-GAP-Shc*-Grb2-Sos-Ras-GTP
   rate = k20 * x71 * x66 - kr20 * x68
102. v78: EGF-EGFRi*^2-GAP-Shc*-Grb2-Sos-Ras-GTP <=> Ras-GDP + EGF-EGFRi*^2-GAP-Shc*-Grb2-Sos
   rate = k21 * x68 - kr21 * x66 * x26
103. v79: EGF-EGFRi*^2-GAP-Shc*-Grb2-Sos <=> Shc*-Grb2-Sos + EGF-EGFRi*^2-GAP
   rate = k32 * x66 - kr32 * x17 * x38
104. v8: GAP + EGF-EGFR*^2 <=> EGF-EGFR*^2-GAP
   rate = k8 * x5 * x14 - kr8 * x15
105. v80: EGF-EGFRi*^2-GAP-Grb2-Sos <=> Grb2-Sos + EGF-EGFRi*^2-GAP
   rate = k34 * x19 - kr34 * x17 * x30
106. v81: EGF-EGFRi*^2-GAP-Shc* <=> Shc* + EGF-EGFRi*^2-GAP
   rate = k37 * x64 - kr37 * x17 * x40
107. v82: EGF-EGFRi*^2-GAP-Shc*-Grb2 <=> Shc*-Grb2 + EGF-EGFRi*^2-GAP
   rate = k37 * x65 - kr37 * x17 * x39
108. v83: EGF-EGFRi*^2-GAP-Shc* + Grb2-Sos <=> EGF-EGFRi*^2-GAP-Shc*-Grb2-Sos
   rate = k41 * x30 * x64 - kr41 * x66
109. v84: Rafi* + Phosphotase1 <=> Rafi*-P'ase
   rate = k42 * x44 * x72 - kr42 * x73
110. v85: Rafi*-P'ase <=> Phosphotase1 + Raf
   rate = k43 * x73
111. v86: Rafi* + MEK <=> MEKi-Rafi*
   rate = k44 * x47 * x72 - kr44 * x74
112. v87: MEKi-Rafi* <=> Rafi* + MEKi-P
   rate = k45 * x74
113. v88: MEKi-P + Rafi* <=> MEKi-P-Rafi*
   rate = k44 * x72 * x75 - kr44 * x76
114. v89: MEKi-P-Rafi* <=> MEKi-PP + Rafi*
   rate = k47 * x76
115. v9: EGF-EGFR*^2-GAP-Grb2 => EGF-EGFRi*^2-GAP-Grb2
   rate = k7 * x23
116. v90: Phosphatase2 + MEKi-PP <=> MEKi-PP-P'ase2i
   rate = k48 * x77 * x53 - kr48 * x78
117. v91: MEKi-PP-P'ase2i <=> Phosphatase2 + MEKi-P
   rate = k49 * x78
118. v92: MEKi-P + Phosphatase2 <=> MEKi-P-P'ase2i
   rate = k50 * x53 * x75 - kr50 * x79
119. v93: MEKi-P-P'ase2i <=> Phosphatase2 + MEK
   rate = k49 * x79
120. v94: MEKi-PP + ERK <=> ERKi-MEKi-PP
   rate = k52 * x55 * x77 - kr52 * x80
121. v95: ERKi-MEKi-PP <=> MEKi-PP + ERKi-P
   rate = k53 * x80
122. v96: ERKi-P + MEKi-PP <=> ERKi-P-MEKi-PP
   rate = k52 * x77 * x81 - kr52 * x82
123. v97: ERKi-P-MEKi-PP <=> MEKi-PP + ERKi-PP
   rate = k55 * x82
124. v98: Phosphotase3 + ERKi-PP <=> ERKi-PP-P'ase3i
   rate = k56 * x83 * x60 - kr56 * x84
125. v99: ERKi-PP-P'ase3i <=> Phosphotase3 + ERKi-P
   rate = k57 * x84

Rules and equations
- k5 = {1.55 if C < 3100; 0.2 if C > 100000; otherwise C * (-1.35e-05) + 1.55}
- C = RT / (kr1 / (k1 * x1) + 1)
- EGF_EGFR_act = x5 + x7 + x15 + x23 + x25 + x27 + x29 + x32 + x33 + x34 + x35 + x36 + x37 + x88 + x89 + x90 + x91 + x92 + x93 + x94 + x8 + x11 + x17 + x18 + x19 + x20 + x21 + x63 + x64 + x65 + x66 + x67 + x68
- SHC_P_t = x33 + x34 + x35 + x36 + x37 + x38 + x39 + x40 + x91 + x92 + x93 + x94 + x64 + x65 + x66 + x67 + x68
- Raf_act = x45 + x46 + x48 + x50 + x72 + x73 + x74 + x76
- ERK_PP = x59 + x83
- MEK_PP = x51 + x77
- Ras_GTP = x42 + x28 + x70 + x69

Parameters
Km36 = 2e+14; RT (total_Receptors) = 50000; Vm36 = 61200; k1 = 0.003; k10 = 3.25581; k11 = 0.001; k12 = 60; k13 = 130.2; k14 = 0.0001; k15 = 600000; k16 = 0.001; k17 = 0.001
k18 = 0.0015; k19 = 30; k2 = 0.001; k20 = 0.00021; k21 = 1.38; k22 = 0.0021; k23 = 360; k24 = 0.001; k25 = 0.001; k28 = 0.0001; k29 = 60; k3 = 60
k32 = 6; k33 = 12; k34 = 1.8; k35 = 0.09; k37 = 18; k4 = 1.038e-05; k40 = 0.003; k41 = 0.003; k42 = 0.0071; k43 = 60; k44 = 0.00111; k45 = 210
k47 = 174; k48 = 0.00143; k49 = 3.48; k50 = 2.5e-05; k52 = 0.00534; k53 = 960; k55 = 342; k56 = 0.00145; k57 = 16.2; k58 = 0.0005; k59 = 18; k6 = 0.003
k60 = 0.04002; k61 = 0.01002; k7 = 0.003; k8 = 0.0001; kr1 = 0.228; kr10 = 0.66; kr11 = 6; kr12 = 0.6; kr14 = 12; kr16 = 16.5; kr17 = 3.6; kr18 = 78
kr19 = 1e-05; kr2 = 6; kr20 = 24; kr21 = 2.2e-05; kr22 = 6; kr23 = 36; kr24 = 33; kr25 = 1.284; kr28 = 0.318; kr29 = 7e-05; kr3 = 0.6; kr32 = 2.4e-05
kr33 = 0.0021; kr34 = 0.00045; kr35 = 0.00045; kr37 = 9e-05; kr4 = 0.0996; kr40 = 3.84; kr41 = 2.574; kr42 = 12; kr44 = 1.0998; kr48 = 48; kr50 = 30; kr52 = 1.98
kr56 = 36; kr58 = 30; kr6 = 0.3; kr8 = 12; x1mult = 1